cholecystokinin pentapeptide
organism not stated, Comparative Toxicogenomics Database, MeSH C049128

Interactions in context:
- cholecystokinin pentapeptide binds to and results in increased activity of CCKAR protein (PMID 9922984)
- cholecystokinin pentapeptide binds to and results in increased activity of CCKBR protein (PMID 9922984)
